Regulated entity: SARS1
Type: protein
Organism: Homo sapiens
Identifier: P49591
Protein name: Serine--tRNA ligase, cytoplasmic

Curated causal relations that act on it:
ATF4 (Cyclic AMP-dependent transcription factor ATF-4) increases the expression of SARS1 by transcriptional regulation.
  Evidence (PMID 33384352; Homo sapiens): QRICH1 promotes the expression of translation-related genes. our combined ChIP-seq and RNA-seq analyses identified that QRICH1 and ATF4 were enriched at the promoters of these specific tRNA synthetases, and that ER stress positively regulated their transcription (Fig. 4I). Together, these findings suggest that QRICH1 and ATF4 modulate tRNA metabolic processes to promote secreted protein synthesis during ER stress.